Pathway figure: Simplified schema of interconnections between small ubiquitin-related modifier (SUMO) pathway proteins and other factors regulating androgen receptor (AR)-dependent transcription
Paper: The Role of the Small Ubiquitin-Related Modifier (SUMO) Pathway in Prostate Cancer. Panagiotis J. Vlachostergios, et al. Biomolecules. 2012 Jun;2(2):240-255. PMC4030844, F1
Automatic matches of the figure's words to Homo sapiens gene names (unchecked): SENP1, SENP2, SUMO3, ZNF451, AR, HDAC1, DAXX, HDAC4
